ART1: pathway-derived functional interactions
Reactome functional interaction network. Organism: Homo sapiens.

- ART1 acts on [catalysis] DEFA1.